TP53INP2: innate immunity interactions
Curated in InnateDB. Organism: Homo sapiens.

- GABARAP interacts with TP53INP2 (physical association). anti tag coimmunoprecipitation, epithelial cell, embryonic kidney cell line, PMID 19056683; two hybrid, PMID 19056683; bioluminescence resonance energy transfer, epithelial cell, cervical cancer cell line, PMID 19056683
- GABARAPL2 interacts with TP53INP2 (physical association). anti tag coimmunoprecipitation, epithelial cell, embryonic kidney cell line, PMID 19056683; two hybrid, PMID 19056683; bioluminescence resonance energy transfer, epithelial cell, cervical cancer cell line, PMID 19056683; two hybrid, PMID 20010805
- MAP1LC3A interacts with TP53INP2 (physical association). anti tag coimmunoprecipitation, epithelial cell, embryonic kidney cell line, PMID 19056683; two hybrid, PMID 19056683; bioluminescence resonance energy transfer, epithelial cell, cervical cancer cell line, PMID 19056683